Proteostasis
COVID-19 Disease Map. Organism: Homo sapiens.

Reactions and influences:
- PAK2 [cell] => PAK2 {phosphorylated at S20, active} [cell] (requires OC43 coronavirus [cell]; PMID 40465712)
- TFEB [cell] => TFEB {phosphorylated at S142, phosphorylated at S138} [cell] (requires PAK2 {phosphorylated at S20, active} [cell]; PMID 40465712)
- TFEB {phosphorylated at S142, phosphorylated at S138} [cell] => TFEB {phosphorylated at S142, ubiquitinated, phosphorylated at S138} [proteasome] (transport; requires cullin based E3 ligase complex (DDB1:RBX1:E2 {ubiquitinated}:DCAF7 {active}:CUL4A:CUL4B {neddylated}) [cell], protein ubiquitination [cell]; PMID 40465712)
- TFEB {phosphorylated at S142, phosphorylated at S138} [cell] triggers defense response to virus [cell] (PMID 40465712)
- TFEB {phosphorylated at S142, ubiquitinated, phosphorylated at S138} [proteasome] => (degraded) (PMID 34013250)
- TFEB {phosphorylated at S142, ubiquitinated, phosphorylated at S138} [proteasome] inhibits defense response to virus [cell] (PMID 40465712)
- CUL4A:CUL4B [cell] => CUL4A:CUL4B {neddylated} [cell] (catalysed by RBX1 [cell], NAE1 [cell], UBE2M [cell]; PMID 15966899, 17439941, 41585476)
- CUL2 [cell] => CUL2 {neddylated} [cell] (catalysed by NAE1 [cell], UBE2M [cell], RBX1 [cell]; PMID 15966899, 17439941, 41585476)
- CUL4A:CUL4B {neddylated} [cell] + DDB1 [cell] + RBX1 [cell] + DCAF7 {active} [cell] + E2 {ubiquitinated} [cell] => cullin based E3 ligase complex (DDB1:RBX1:E2 {ubiquitinated}:DCAF7 {active}:CUL4A:CUL4B {neddylated}) [cell] (PMID 40465712)
- CUL4A:CUL4B {neddylated} [cell] => CUL4A:CUL4B [cell] (requires protein deneddylation [cell]; PMID 41585476, 41854790, 31848286)
- CUL2 {neddylated} [cell] + ZYG11B [cell] + ELOB [cell] + ELOC [cell] + RBX1 [cell] => ZYG11B:ELOB:ELOC:RBX1:CUL2 {neddylated} [cell] (PMID 32353859, 35636250)
- CUL2 {neddylated} [cell] => CUL2 [cell] (requires protein deneddylation [cell]; PMID 31848286, 41854790)
- IFT46 [cell] => IFT46 {ubiquitinated} [proteasome] (transport; requires ZYG11B:ELOB:ELOC:RBX1:CUL2 {neddylated} [cell], ORF10 [cell]; PMID 39309499)
- IFT46 {ubiquitinated} [proteasome] => (degraded) (PMID 39309499)
- (synthesis) => signalosome complex (CSN) (GPS1:COPS2:COPS3:COPS4:COPS5:COPS6:COPS7A:COPS7B:COPS8) [cell] (PMID 31848286)
- signalosome complex (CSN) (GPS1:COPS2:COPS3:COPS4:COPS5:COPS6:COPS7A:COPS7B:COPS8) [cell] triggers protein deneddylation [cell] (PMID 31848286)
- Nsp12 [cell] + MYCBP2 [cell] => MYCBP2:Nsp12 [cell] (PMID 32353859)
- MYCBP2:Nsp12 [cell] modulates protein ubiquitination [cell] (PMID 32353859)
- MYCBP2 [cell] activates protein ubiquitination [cell] (PMID 29643511)
- DCAF7 [cell] => DCAF7 {active} [cell] (inhibited by BC18630 [cell]; modulated by Nsp9:DCAF7 [cell]; PMID 40465712)
- Nsp9 [cell] + DCAF7 [cell] => Nsp9:DCAF7 [cell] (PMID 32353859)
- Nsp9:DCAF7 [cell] inhibits antiviral innate immune response [cell] (PMID 29241042, 27307198)
- antiviral innate immune response [cell] triggers interferon lambda signaling pathway [cell] (PMID 34845370)
- antiviral innate immune response [cell] triggers type I interferon signaling pathway [cell] (PMID 34845370)
- (degraded) + IFT46 [cell] => IFT complex (IFT46) [cell] (PMID 39309499)
- IFT complex (IFT46) [cell] stimulates mucociliary clearance [cell] (PMID 35563514, 39309499)
- mucociliary clearance [cell] triggers anosmia [cell] (PMID 32692465)
- MAP1LC3B [mitochondrion] + ORF10 [cell] + BNIP3L [mitochondrion] => ORF10:BNIP3L:MAP1LC3B [mitochondrion] (PMID 34845370)
- ORF10:BNIP3L:MAP1LC3B [mitochondrion] triggers mitophagy [autolysosome] (PMID 34845370)
- MAVS {ubiquitinated at K311, ubiquitinated at K297, ubiquitinated at K348, ubiquitinated at R362} [autolysosome] => (degraded) (requires mitophagy [autolysosome]; PMID 34845370)
- (degraded) inhibits antiviral innate immune response [cell] (PMID 34845370)
- SARS-CoV-2 [cell] may activate cytoplasmic pattern recognition receptor signaling pathway in response to virus [cell] (PMID 34845370)
- MAVS [mitochondrion] + RNF34 [cell] => MAVS {ubiquitinated at K311, ubiquitinated at K297, ubiquitinated at K348, ubiquitinated at R362} [mitochondrion] (possibly catalysed by cytoplasmic pattern recognition receptor signaling pathway in response to virus [cell]; PMID 34845370)
- MAVS {ubiquitinated at K311, ubiquitinated at K297, ubiquitinated at K348, ubiquitinated at R362} [mitochondrion] => MAVS {ubiquitinated at K311, ubiquitinated at K297, ubiquitinated at K348, ubiquitinated at R362} [autolysosome] (transport; catalysed by CALCOCO2 [autophagosome]; PMID 34845370)
- MAVS {ubiquitinated at K311, ubiquitinated at K297, ubiquitinated at K348, ubiquitinated at R362} [autolysosome] triggers antiviral innate immune response [cell] (PMID 34845370)

Genes: MYCBP2, DDB1, RBX1, DCAF7, GPS1, COPS2, COPS3, COPS4, COPS5, COPS6, COPS7A, COPS7B, COPS8, CUL4A, CUL4B, ZYG11B, ELOB, ELOC, BNIP3L, MAP1LC3B, CUL2, IFT46, TFEB, PAK2, RNF34, CALCOCO2, MAVS, NAE1, UBE2M

Small molecules and drugs: BC18630

Outcomes and processes: protein ubiquitination, protein deneddylation, defense response to virus, cytoplasmic pattern recognition receptor signaling pathway in response to virus, interferon lambda signaling pathway, type I interferon signaling pathway, antiviral innate immune response, mitophagy, mucociliary clearance, anosmia